Organism: Homo sapiens
Source: UniProt family, family

Members (12):
CACNA1A, CACNA1B, CACNA1C, CACNA1D, CACNA1E, CACNA1F, CACNA1G, CACNA1H, CACNA1I, CACNA1S, TPCN1, TPCN2

Category: Calcium channel alpha-1 subunit (TC 1.A.1.11)